Reactions and enzymes of one metabolic pathway
1. 4-androstene-3,17-dione + acceptor = 1,4-androstene-3,17-dione + reduced acceptor
   enzyme: 3-oxosteroid 1-dehydrogenase (EC 1.3.99.4)
   note: natural substrates, generic
   ids: MetaCyc RXN-12714; BRENDA BS258852
2. 3-[(3aS,4S,5R,7aS)-5-hydroxy-7a-methyl-1-oxo-octahydro-1H-inden-4-yl]propanoyl-CoA + NADP+ = 3-[(3aS,4S,7aS)-7a-methyl-1,5-dioxo-octahydro-1H-inden-4-yl]propanoyl-CoA + NADPH + H+
   enzyme: 3beta-hydroxy-DELTA5-steroid dehydrogenase (EC 1.1.1.145) [Homo sapiens HSD3B1, HSD3B2; Mus musculus Hsd3b1, Hsd3b2, Hsd3b3, Hsd3b6]
   note: natural substrates
   ids: MetaCyc RXN-12747
3. 3-[(3aS,4S,5R,7aS)-5-hydroxy-7a-methyl-1-oxo-octahydro-1H-inden-4-yl]propanoyl-CoA + oxidized electron carrier = (2E)-3-[(3aS,4S,5R,7aS)-5-hydroxy-7a-methyl-1-oxo-octahydro-1H-inden-4-yl]prop-2-enoyl-CoA + reduced two electron carrier
   enzyme:  (EC 1.3.99)
   note: natural substrates, generic
   ids: MetaCyc RXN-12748
4. androsta-1-ene-3,17-dione + oxidized electron carrier = androsta-1,4-diene-3,17-dione + reduced two electron carrier
   enzyme: 3-oxo-5alpha-steroid 4-dehydrogenase (acceptor) (EC 1.3.99.5)
   note: natural substrates, generic
   ids: MetaCyc RXN-21463
5. 1-hydroxyandrostan-3,17-dione + oxidized electron carrier = androstan-1,3,17-trione + reduced two electron carrier
   enzyme: no enzyme assigned
   note: natural substrates, generic
   ids: MetaCyc RXN-21465
6. 1,17-dioxo-2,3-seco-androstan-3-oyl-CoA + oxidized electron carrier = 1,17-dioxo-2,3-seco-androsta-4-en-3-oyl-CoA + reduced two electron carrier
   enzyme:  (EC 1.3.99)
   note: natural substrates, generic
   ids: MetaCyc RXN-21490
7. 3-[(3aS,4S,5R,7aS)-5-hydroxy-7a-methyl-1-oxo-octahydro-1H-inden-4-yl]-3-hydroxypropanoyl-CoA = (2E)-3-[(3aS,4S,5R,7aS)-5-hydroxy-7a-methyl-1-oxo-octahydro-1H-inden-4-yl]prop-2-enoyl-CoA + H2O
   enzyme:  (EC 4.2.1)
   note: natural substrates
   ids: MetaCyc RXN-12749
8. 3-[(3aS,4S,5R,7aS)-5-hydroxy-7a-methyl-1-oxo-octahydro-1H-inden-4-yl]-3-hydroxypropanoyl-CoA + NAD+ = 3-[(3aS,4S,5R,7aS)-5-hydroxy-7a-methyl-1-oxo-octahydro-1H-inden-4-yl]-3-oxopropanoyl-CoA + NADH + H+
   enzyme: 3-hydroxyacyl-CoA dehydrogenase (EC 1.1.1.35) [Homo sapiens EHHADH, HSD17B10, HADH; Mus musculus Ehhadh, Hsd17b10, Hadh; Escherichia coli K-12 fadB, fadJ; Arabidopsis thaliana AIM1, MFP2; Bacillus subtilis subsp. subtilis str. 168 fadN]
   note: natural substrates
   ids: MetaCyc RXN-12750
9. 7-carboxy-4-methyl-5-oxoheptanoyl-CoA + acetyl-CoA = 9-carboxy-6-methyl-3,7-dioxononanoyl-CoA + coenzyme A
   enzyme: acetyl-CoA C-acyltransferase (EC 2.3.1.16) [Homo sapiens HADHB, SCP2, ACAA1, ACAA2; Mus musculus Hadhb, Scp2, Acaa1a, Acaa1b, Acaa2; Saccharomyces cerevisiae S288C POT1; Escherichia coli K-12 fadA, fadI; Arabidopsis thaliana KAT1, PED1, KAT5; Bacillus subtilis subsp. subtilis str. 168 fadA]
   note: natural substrates
   ids: MetaCyc RXN-19800
10. 7-carboxy-4-methyl-5-oxoheptanoyl-CoA + oxidized electron-transfer flavoprotein + H+ = (2E)-7-carboxy-4-methyl-5-oxohept-2-enoyl-CoA + reduced electron-transfer flavoprotein
   enzyme:  (EC 1.3.8)
   note: natural substrates, generic, protein
   ids: MetaCyc RXN-19801
11. (3R)-7-carboxy-3-hydroxy-4-methyl-5-oxoheptanoyl-CoA = (2E)-7-carboxy-4-methyl-5-oxohept-2-enoyl-CoA + H2O
   enzyme: enoyl-CoA hydratase 2 (EC 4.2.1.119) [Homo sapiens HSD17B4; Mus musculus Hsd17b4; Saccharomyces cerevisiae S288C FOX2; Arabidopsis thaliana ECH2]
   note: natural substrates
   ids: MetaCyc RXN-19802
12. (3R)-7-carboxy-3-hydroxy-4-methyl-5-oxoheptanoyl-CoA + NAD+ = 7-carboxy-4-methyl-3,5-dioxoheptanoyl-CoA + NADH + H+
   enzyme: 3-hydroxyacyl-CoA dehydrogenase (EC 1.1.1.35) [Homo sapiens EHHADH, HSD17B10, HADH; Mus musculus Ehhadh, Hsd17b10, Hadh; Escherichia coli K-12 fadB, fadJ; Arabidopsis thaliana AIM1, MFP2; Bacillus subtilis subsp. subtilis str. 168 fadN]
   note: natural substrates
   ids: MetaCyc RXN-19803
13. succinyl-CoA + propanoyl-CoA = 5-carboxy-2-methyl-3-oxopentanoyl-CoA + coenzyme A
   enzyme:  (EC 2.3.1)
   note: natural substrates
   ids: MetaCyc RXN-19805
14. androsta-1-ene-3,17-dione + H2O = 1-hydroxyandrostan-3,17-dione
   enzyme: no enzyme assigned
   note: natural substrates
   ids: MetaCyc RXN-21464
15. androstan-1,3,17-trione + H2O = 1,17-dioxo-2,3-seco-androstan-3-oate + H+
   enzyme: no enzyme assigned
   note: natural substrates
   ids: MetaCyc RXN-21466
16. 1,17-dioxo-2,3-seco-androsta-4-en-3-oyl-CoA + H2O = 4-hydroxy-1,17-dioxo-2,3-seco-androstan-3-oyl-CoA
   enzyme:  (EC 4.2.1)
   note: natural substrates
   ids: MetaCyc RXN-21491
17. 3-[(3aS,4S,5R,7aS)-5-hydroxy-7a-methyl-1-oxo-octahydro-1H-inden-4-yl]-3-oxopropanoyl-CoA + H2O = 3aalpha-H-4alpha-carboxy-5-hydroxy-7abeta-methylhexahydro-1-indanone + acetyl-CoA + H+
   enzyme: no enzyme assigned
   note: natural substrates
   ids: MetaCyc RXN-21480
18. 1,17-dioxo-2,3-seco-androstan-3-oate + ATP + coenzyme A = 1,17-dioxo-2,3-seco-androstan-3-oyl-CoA + AMP + diphosphate
   enzyme:  (EC 6.2.1)
   note: natural substrates
   ids: MetaCyc RXN-21477
19. 3aalpha-H-4alpha-carboxy-5-hydroxy-7abeta-methylhexahydro-1-indanone + ATP + coenzyme A = (3aS,4S,5R,7aS)-5-hydroxy-7a-methyl-1-oxo-octahydro-1H-indene-4-carboxyl-CoA + AMP + diphosphate
   enzyme:  (EC 6.2.1)
   note: natural substrates
   ids: MetaCyc RXN-21481
20. 5-carboxy-2-methyl-3-oxopentanoyl-CoA + acetyl-CoA = 7-carboxy-4-methyl-3,5-dioxoheptanoyl-CoA + coenzyme A
   enzyme: acetyl-CoA C-acyltransferase (EC 2.3.1.16) [Homo sapiens HADHB, SCP2, ACAA1, ACAA2; Mus musculus Hadhb, Scp2, Acaa1a, Acaa1b, Acaa2; Saccharomyces cerevisiae S288C POT1; Escherichia coli K-12 fadA, fadI; Arabidopsis thaliana KAT1, PED1, KAT5; Bacillus subtilis subsp. subtilis str. 168 fadA]
   note: natural substrates
   ids: MetaCyc RXN-19804
21. 4-hydroxy-1,17-dioxo-2,3-seco-androstan-3-oyl-CoA = 2,5-seco-3,4-dinorandrost-1,5,17-trione + acetyl-CoA
   enzyme: no enzyme assigned
   note: natural substrates
   ids: MetaCyc RXN-21492
22. (3aS,4S,5R,7aS)-5-hydroxy-7a-methyl-1-oxo-octahydro-1H-indene-4-carboxyl-CoA + NAD+ = (5R,7aS)-5-hydroxy-7a-methyl-1-oxo-3,5,6,7-tetrahydro-2H-indene-4-carboxyl-CoA + NADH + H+
   enzyme:  (EC 1.3.1)
   note: natural substrates
   ids: MetaCyc RXN-19796
23. 2,5-seco-3,4-dinorandrost-1,5,17-trione = 3-[(3aS,4S,7aS)-7a-methyl-1,5-dioxo-octahydro-1H-inden-4-yl]propanoate
   enzyme: no enzyme assigned
   note: natural substrates
   ids: MetaCyc RXN-21479
24. (5R,7aS)-5-hydroxy-7a-methyl-1-oxo-3,5,6,7-tetrahydro-2H-indene-4-carboxyl-CoA + NAD+ = (5R,7aS)-7a-methyl-1,5-dioxo-3,5,6,7-tetrahydro-2H-indene-4-carboxyl-CoA + NADH + H+
   enzyme:  (EC 1.1.1)
   note: natural substrates
   ids: MetaCyc RXN-19797
25. ATP + 3-[(3aS,4S,7aS)-7a-methyl-1,5-dioxo-octahydro-1H-inden-4-yl]propanoate + CoA = AMP + diphosphate + 3-[(3aS,4S,7aS)-7a-methyl-1,5-dioxo-octahydro-1H-inden-4-yl]propanoyl-CoA
   enzyme: 3-[(3aS,4S,7aS)-7a-methyl-1,5-dioxo-octahydro-1H-inden-4-yl]propanoate-CoA ligase (EC 6.2.1.41)
   note: natural substrates
   ids: MetaCyc RXN-12746; BRENDA BR51067
26. (5R,7aS)-7a-methyl-1,5-dioxo-3,5,6,7-tetrahydro-2H-indene-4-carboxyl-CoA + H2O = (3R)-2-(2-carboxyethyl)-3-methyl-6-oxocyclohex-1-ene-1-carboxyl-CoA + H+
   enzyme:  (EC 4.1.99)
   note: natural substrates
   ids: MetaCyc RXN-19798
27. (3R)-2-(2-carboxyethyl)-3-methyl-6-oxocyclohex-1-ene-1-carboxyl-CoA + H2O = 9-carboxy-6-methyl-3,7-dioxononanoyl-CoA
   enzyme:  (EC 4.1.99)
   note: natural substrates
   ids: MetaCyc RXN-19799
Gene names in square brackets are Swiss-Prot proteins with that EC number.

Pathway: androstenedione degradation II (anaerobic) (MetaCyc pathway; reactions matched in BKMS-react)